Candidate Homo sapiens genes, from OCR of the figure and alias matching: BDNF, GSK3B, CDK5

Caption: Schematic representation of PI3K/AKT/GSK-3β signaling pathway in neuronal cells of Alzheimer’s disease. Examples of molecules known to act on the regulatory pathways are shown. Note that some critical pathways have been omitted for clarity. 5-HT, 5-hydroxytryptamine, serotonin; BDNF, brain-derived neurotrophic factor; CDK5, cyclin-dependent kinase 5; GSK-3β, glycogen synthase kinase-3β; IKK, IκB kinase; NF-κB, nuclear factor-kappa-B; p38-MAPK, p38 mitogen-activated protein kinase; PI3K, phosphoinositide-3 kinase; PP2A, protein phosphatase 2A; TrkB, tropomyosin-receptor-kinase B; TSP1, thrombospondin-1.
Paper: Dietary regulation of PI3K/AKT/GSK-3β pathway in Alzheimer’s disease. Yasuko Kitagishi, et al. Alzheimers Res Ther. 2014;6(3):35-35. PMC4075129, Figure 1
Pathway figure: PI3K/AKT/GSK-3B signaling pathway in neuronal cells of Alzheimer’s disease
